# Daturadiol
KEGG compound C21821
Also called: 6beta-Hydroxy-beta-amyrin; Olean-12-ene-3beta,6beta-diol

Properties
  Formula: C30H50O2
  Exact mass: 442.3811
  Mol weight: 442.72

Reactions
  beta-Amyrin + [Reduced NADPH---hemoprotein reductase] + Oxygen <=> Daturadiol + [Oxidized NADPH---hemoprotein reductase] + H2O (R11976, EC 1.14.14.64)

Cross-references
  CAS: 41498-79-7
